# Liprin-beta-1 (gene PPFIBP1, UniProt Q86W92, HMDBP07778, locus 12p12.1); also called PTPRF-interacting protein-binding protein 1, Protein tyrosine phosphatase receptor type f polypeptide-interacting protein-binding protein 1, hSGT2

Organism: Homo sapiens
General function: Replication, recombination and repair
Specific function: May regulate the disassembly of focal adhesions. Did not bind receptor-like tyrosine phosphatases type 2A
Domains: SAM_2 (PF07647), SAM_1 (PF00536)

## Associated metabolites
Calcium

## References
PMID 15489334, PMID 19608861, PMID 18669648, PMID 19690332, PMID 17081983, PMID 19413330, PMID 12168954, PMID 17389395, PMID 10574462, PMID 9624153, PMID 11836260